Pathway figure: Differentially expressed proteins belonging to metabolic pathways/cellular processes leading to the acclimation/tolerance of Cymodocea nodosa in volcanic vents
Paper: Leaf proteome modulation and cytological features of seagrass Cymodocea nodosa in response to long-term high CO2 exposure in volcanic vents. Amalia Piro, et al. Sci Rep. 2020;10:22332. PMC7749125, F6

Caption: Schematic diagram of differentially expressed proteins belonging to metabolic pathways/cellular processes leading to the acclimation/tolerance of Cymodocea nodosa in volcanic vents. The acclimation strategy combines the reduction of carbon fixation, gluconeogenesis, carbohydrate metabolism and protein synthesis with increasing photophosphorylation, cell respiration and aminoacid metabolism to maintain the high energy demand for leaf expansion and elongation of the mesophyll cell; the cell expansion is accomplished by the cell wall loosening, the vacuole enlargement and the cytoskeleton remodeling. Proteins belonging the oxidative stress response pathway, the Gluthatione metabolism and the biosynthesis of secondary metabolites were also accumulated, suggesting that potential external stress factor other than CO2 are at play at the Vulcano submarine vents. Proteins and related KEGG codes, reported also in Table , are developed by Kanehisa Laboratories.
